Category: Femur Head Necrosis
Organism: Homo sapiens
Source: DisGeNet, disease

Members (3):
- COL2A1, POMC, TRPV4